Kinetin-induced death of Vicia faba ssp. minor root cortex cells
Mechanism of kinetin-induced death of Vicia faba ssp. minor root cortex cells. Andrzej Kaźmierczak, et al. Sci Rep. 2021;11:23746. PMC8660813, F9

Schematic of the mechanism of the Kin-PCD signalling pathway based on the suggestions presented by Doniak et al. and Kunikowska et al. and the results described in the present study on the root cortex of Vicia faba ssp. minor seedlings. Kin transported to the cell through purine transporter (PUP) is converted to riboside and then to ribonucleotide (ribotide). The ribotide activates histidine kinase (HK) receptors (i.e., HK4), which activates the ethylene (ETH)-dependent signalling pathway using histidine-containing phosphotransmitter (HPT) and Ca2+-dependent channels. These channels are needed to release Ca2+ (also from MIT), which is important for the activation of Ca2+-dependent ACC (1-aminocyclopropane-1-carboxylic acid) synthase (Ca2+-ACS). Then, the action of serine and cysteine proteases and exo-/endonucleases of the execution/dying phase lead to protoplast and cell wall degradation, appearing as aerenchyma formation. Simultaneously, HPT may stimulate a cytokinin response regulator (RR-B) and synthesis of Ca2+-dependent ACC oxidase (ACO), which may enhance the PCD effect by activating ETH-dependent genes through ethylene response elements (EREs). Moreover, by stimulating reactive oxygen species (ROS) metabolism enzymes with HPT (CK-dependent genes), the protective role of Kin against Kin-PCD might be activated. (1) Cytokinin histidine kinase 4 (HK4) receptors; (2) ETH histidine kinase receptors (ETR/ERS/EIN4); (3) receptor activating constitutive triple response 1 (CTR1), a RAF-like serine/threonine (Ser/Thr) kinase; (4) ethylene insensitive (EIN2) transmembrane protein; (5) plasma membrane CNGCs (cyclic nucleotide gated channels) of calcium ions; (6) mitochondrial PTP; (7) endoplasmic reticulum (ER) membrane CNGCs; Ado, 5′-amine-5′-deoxyadenosine; CPPU, N-(2-chloro-4-piridylo)-N′-phenylurea; CS-A, cyclosporine; EG, EGTA, ethylene glycol-bis(β-aminoethyl ether)-N,N,N′,N′-tetraacetic acid; La3+, LaCl3, lanthanum chloride; RRed, ruthenium red.

Text mining of the figure suggests these Homo sapiens genes: HPT, KIN, ADO
